Rv0472c regulon
Mycobacterium tuberculosis H37Rv, CoryneRegNet 7

Regulator gene: HTH-type transcriptional regulator

Repressed targets (3):
- desA1 (Rv0824c), acyl-ACP desaturase DesA: experimental (Minch et al. 2015), PMID 25581030
- desA2 (Rv1094), acyl-ACP desaturase DesA: site AGTTACAGTT, experimental (Minch et al. 2015), PMID 25581030
- fdxC (Rv1177), ferredoxin FdxC: site GTATCAGT, experimental (Minch et al. 2015), PMID 25581030
